versicolorin B biosynthesis

10 reactions in ModelSEED biochemistry, ordered through shared intermediates.

1. RXN-9486.c (rxn25612): NADPH + O2 + (1'S,5'S)-averufin => H2O + NADP + hydroxyversicolorone
2. RXN-9487.c (rxn25614): NADPH + O2 + H+ + hydroxyversicolorone => H2O + NADP + 3-(2-(acetyloxy)ethyl)-2,3-dihydro-2,4,6,8-tetrahydroxyanthra(2,3-b)furan-5,10-dione
3. RXN-9488.c (rxn25615): H2O + 3-(2-(acetyloxy)ethyl)-2,3-dihydro-2,4,6,8-tetrahydroxyanthra(2,3-b)furan-5,10-dione <=> Acetate + versiconal
4. RXN-9491.c (rxn25618): NADPH + H+ + versiconal <=> NADP + 9,10-anthracenedione, 1,3,6,8-tetrahydroxy-2-(3-hydroxy-1-(hydroxymethyl)propyl)-, (-)-
5. unnamed reaction (rxn46407): O2 + Reduced flavin + (1'S,5'S)-averufin <=> H2O + 2 H+ + Flavin + hydroxyversicolorone
6. RXN-9489.c (rxn25616): NADPH + H+ + hydroxyversicolorone <=> NADP + versicolorone
7. RXN-9492.c (rxn25619): NADPH + O2 + H+ + versicolorone => H2O + NADP + 9,10-Anthracenedione, 2-(3-(acetyloxy)-1-(hydroxymethyl)propyl)-1,3,6,8-tetrahydroxy-, (-)-
8. RXN-9493.c (rxn25620): H2O + 9,10-Anthracenedione, 2-(3-(acetyloxy)-1-(hydroxymethyl)propyl)-1,3,6,8-tetrahydroxy-, (-)- => Acetate + 9,10-anthracenedione, 1,3,6,8-tetrahydroxy-2-(3-hydroxy-1-(hydroxymethyl)propyl)-, (-)-. EC 3.1.1.94
9. RXN-9490.c (rxn25617): NADPH + H+ + 3-(2-(acetyloxy)ethyl)-2,3-dihydro-2,4,6,8-tetrahydroxyanthra(2,3-b)furan-5,10-dione <=> NADP + 9,10-Anthracenedione, 2-(3-(acetyloxy)-1-(hydroxymethyl)propyl)-1,3,6,8-tetrahydroxy-, (-)-. EC 1.1.1.353
10. RXN-9494.c (rxn25621): versiconal => H2O + Versicolorin C. EC 4.2.1.143

Classes: Secondary Metabolite Biosynthesis

Contained in: superpathway of aflatoxin biosynthesis